Compound: Flurbiprofen
KEGG compound C07013

[Properties]
  Formula: C15H13FO2
  Exact mass: 244.0900
  Mol weight: 244.26

[Classification]
  Prodrugs [br08324.html]

[Comment]
  Same as: D00330

[Cross-references]
  CAS: 5104-49-4
  PubChem: 9226
